Text mining of the figure suggests these Homo sapiens genes: PLCB2, PRKCQ, PRKCH, PRKD3, PIK3R3, PLCB1, PLCB4, PIK3CG, PRKCG, PLCD1, PLCE1, ACTB, PLCD3, PLCB3, PLCG1, PIK3CA, ACTC1, PIK3CD, PLCZ1, ACTA1, ACTA2, PRKCE, PRKCA, PIK3R5, PIK3R4, PRKCD, PRKCZ, PRKCB, PRKCI, PIK3CB, PIK3R6, ACTG1, PLCG2, PLCD4, EXOSC1, ACTG2

Caption: Model of signaling by pleckstrin leading to platelet activation. Stimulation of an agonist receptor leads to the activation of PI3K and PLC. These 2 enzymes participate in alternative signaling pathways, leading to platelet aggregation. Activation of PLC leads to the production of DAG, PKC activation, and pleckstrin phosphorylation. Once phosphorylated, pleckstrin binds to the cell membrane and contributes to integrin activation, actin assembly, and exocytosis. An alternative pathway to platelet activation involving PI3K is pleckstrin-independent.
Paper: Loss of pleckstrin defines a novel pathway for PKC-mediated exocytosis. Lurong Lian, et al. Blood. 2009 Apr 9;113(15):3577-3584. PMC2668855, Figure 7
Pathway figure: Signaling by pleckstrin leading to platelet activation
